Reaction: H2O + N-Glycolylneuraminyl-D-galactosyl-D-glucosylceramide <-> beta-D-Galactosyl-1,4-beta-D-glucosylceramide + N-Glycoloyl-neuraminate (SABIO-RK)
MetaNetX Reaction: MNXR172083

Influenza A virus: exo-alpha-sialidase (EC 3.2.1.18), NA (Q64968). Source: The release of N-acetyl- and N-glycolloyl-neuraminic acid from soluble complex carbohydrates and erythrocytes by bacterial, viral and mammalian sialidases (PMID 7325957).
  N-Glycolylneuraminyl-D-galactosyl-D-glucosylceramide + H2O => beta-D-Galactosyl-1,4-beta-D-glucosylceramide + N-Glycoloyl-neuraminate; pH 5.5, 37 °C; Km(N-Glycolylneuraminyl-D-galactosyl-D-glucosylceramide) 0.0044 M, Vmax 2.667e-05 mol s^-1 g^-1